The reversible Steps 6 and 7 of the glycolytic pathway involving Pi
Shortening of apparent transverse relaxation time of inorganic phosphate as a breast cancer biomarker. Wybe J.M. van der Kemp, et al. NMR Biomed. 2019 Oct;32(10):e4011. PMC6899594, F1

The reversible Steps 6 and 7 of the glycolytic pathway involving Pi. The reaction intermediate 1,3‐DPG is channelled between the GAPDH and PGK enzymes, without being released into the aqueous environment,
